MNXR198608: S-adenosylmethione:2-demethylmenaquinone methyltransferase

Reaction: S-adenosyl-L-homocysteine (MNXM1102167) + MK-8 (MNXM1370053) + H(+) (MNXM1) = S-adenosyl-L-methionine (MNXM1363767) + 2-demethylmenaquinone-8 (MNXM2178)
Mass and charge balanced.
Compounds:
- S-adenosyl-L-homocysteine (MNXM1102167; chebi:57856), C14H20N6O5S, charge 0, SMILES NC1=NC=NC2=C1N=CN2[C@@H]1O[C@H](CSCC[C@H]([NH3+])C(=O)[O-])[C@@H](O)[C@H]1O
- MK-8 (MNXM1370053; chebi:205208), C51H72O2, charge 0, SMILES CC(C)=CCCC(C)=CCCC(C)=CCCC(C)=CCCC(C)=CCCC(C)=CCCC(C)=CCCC(C)=CCC1=C(C)C(=O)C2=C(C=CC=C2)C1=O
- H(+) (MNXM1; mnx:PROTON), H, charge 1, SMILES [H+]
- S-adenosyl-L-methionine (MNXM1363767; chebi:59789), C15H23N6O5S, charge 1, SMILES C[S+](CC[C@H]([NH3+])C(=O)[O-])C[C@H]1O[C@@H](N2C=NC3=C2N=CN=C3N)[C@H](O)[C@@H]1O
- 2-demethylmenaquinone-8 (MNXM2178; chebi:48455), C50H70O2, charge 0, SMILES CC(C)=CCC/C(C)=C/CC/C(C)=C/CC/C(C)=C/CC/C(C)=C/CC/C(C)=C/CC/C(C)=C/CC/C(C)=C/CC1=CC(=O)C2=CC=CC=C2C1=O

The same reaction in each source database:
- BiGG AMMQT8_2 (S-adenosylmethione:2-demethylmenaquinone methyltransferase): S-Adenosyl-L-homocysteine + H+ + Menaquinone 8 = 2-Demethylmenaquinone 8 + S-Adenosyl-L-methionine
